A KEGG ortholog group

Reactions catalysed
Taxa-4(20),11(12)-dien-5alpha-acetoxy-10beta-ol + Oxygen + NADPH + H+ <=> 10beta,14beta-Dihydroxytaxa-4(20),11-dien-5alpha-yl acetate + NADP+ + H2O (R09867)

Pathways
Diterpenoid biosynthesis (map00904)
Biosynthesis of secondary metabolites (map01110)

Functional classification
KEGG Orthology (KO) > Brite Hierarchies > Protein families: metabolism > Cytochrome P450
Enzymes > 1. Oxidoreductases > 1.14  Acting on paired donors, with incorporation or reduction of molecular oxygen > 1.14.13  With NADH or NADPH as one donor, and incorporation of one atom of oxygen into the other donor > 1.14.13.146  this ortholog
Cytochrome P450 > Cytochrome P450, plant type > CYP725 family

This ortholog is taxoid 14beta-hydroxylase.
KEGG ortholog K20512
Symbol: CYP725A3
EC: 1.14.13.146

Cross-references
GO: 0036203

References
Jennewein S et al. Taxoid metabolism: Taxoid 14beta-hydroxylase is a cytochrome P450-dependent monooxygenase. Arch Biochem Biophys 413:262-70 (2003) doi:10.1016/S0003-9861(03)00090-0
Zhao YJ et al. Research progress relating to the role of cytochrome P450 in the biosynthesis of terpenoids in medicinal plants. Appl Microbiol Biotechnol 98:2371-83 (2014) doi:10.1007/s00253-013-5496-3
